ZBED1 (zinc finger, BED-type containing 1)
Signalling relations curated in SPIKE. Organism: Homo sapiens.

Interacts with: NIP7 (Y2H) [PMID 16189514, 17145710]; SPEF1 (IP) [PMID 16189514, 16713569]; TRAPPC2B (IP) [PMID 16713569]; TRAPPC2 (Y2H) [PMID 16189514, 17145710]; PSAP (IP) [PMID 16713569]; RENBP (IP) [PMID 16189514, 16713569]; FANCG (IP) [PMID 16189514, 16713569]; NIF3L1 (IP) [PMID 16189514, 16713569]; UBE2I (IP) [PMID 16189514, 16713569]; RNASEH2C (Y2H) [PMID 16189514]; NUDT18 (Y2H) [PMID 16189514, 17145710]; GPN1 (IP) [PMID 16189514, 16713569]; GPSM1 (IP) [PMID 16189514, 16713569]; SORBS3 (Y2H) [PMID 16189514, 17145710]